Reaction class: N5x-N5y:*-C1y:C8x+C8x-C8x+C8x
KEGG reaction class RC00033 (atom-type changes at the reaction centre, the different atoms and the matched atoms)

## Substrate-product pairs
  NAD+ / Nicotinamide
  NADP+ / Nicotinamide
  Nicotinamide / Nicotinamide D-ribonucleotide
  Nicotinamide / Nicotinamide-beta-riboside
  Nicotinate / Nicotinate D-ribonucleotide
  Nicotinate / N-Glucosylnicotinate
  Nicotinate / Nicotinate D-ribonucleoside
  Nicotinate / Nicotinic acid adenine dinucleotide phosphate
  Pyrimidine / Pyrimidine nucleoside
  Pyrimidine / Pyrimidine 5'-nucleotide
  4-(Methylnitrosamino)-1-(3-pyridyl)-1-butanol / NNAL-N-glucuronide

## Reactions
  NAD+ + H2O <=> Nicotinamide + ADP-ribose (R00102)
  NADP+ + Nicotinate <=> Nicotinamide + Nicotinic acid adenine dinucleotide phosphate (R00119)
  NAD+ + Protein-L-arginine <=> Nicotinamide + Protein-omega-N-(ADP-D-ribosyl)-L-arginine (R00555)
  Nicotinamide D-ribonucleotide + H2O <=> Nicotinamide + D-Ribose 5-phosphate (R01270)
  Nicotinamide D-ribonucleotide + Diphosphate <=> Nicotinamide + 5-Phospho-alpha-D-ribose 1-diphosphate (R01271)
  Nicotinamide-beta-riboside + H2O <=> Nicotinamide + D-Ribose (R01273)
  UDP-glucose + Nicotinate <=> UDP + N-Glucosylnicotinate (R01722)
  Nicotinate D-ribonucleotide + Diphosphate + ADP + Orthophosphate <=> Nicotinate + 5-Phospho-alpha-D-ribose 1-diphosphate + ATP + H2O + H+ (R01724)
  Pyrimidine 5'-nucleotide + H2O <=> Pyrimidine + D-Ribose 5-phosphate + H+ (R02171)
  Pyrimidine nucleoside + H2O <=> Pyrimidine + D-Ribose + H+ (R02172)
  Nicotinamide-beta-riboside + Orthophosphate <=> Nicotinamide + alpha-D-Ribose 1-phosphate (R02294)
  Nicotinate D-ribonucleoside + Orthophosphate <=> Nicotinate + alpha-D-Ribose 1-phosphate + H+ (R02295)
  Pyrimidine nucleoside + Orthophosphate <=> Pyrimidine + alpha-D-Ribose 1-phosphate + H+ (R02298)
  NAD+ + [Dinitrogen reductase] <=> Nicotinamide + ADP-D-ribosyl-[dinitrogen reductase] (R03447)
  NAD+ + Peptide diphthamide <=> Nicotinamide + Peptide N-(ADP-D-ribosyl)diphthamide (R04074)
  Nicotinate D-ribonucleotide + Dimethylbenzimidazole <=> Nicotinate + N1-(5-Phospho-alpha-D-ribosyl)-5,6-dimethylbenzimidazole + H+ (R04148)
  NAD+ + ADP-D-ribosyl-acceptor <=> Nicotinamide + ADP-D-ribosyl-acceptor + H+ (R04176)
  4-(Methylnitrosamino)-1-(3-pyridyl)-1-butanol + UDP-glucuronate <=> NNAL-N-glucuronide + UDP (R09427)
  Nicotinate D-ribonucleoside + H2O <=> Nicotinate + D-Ribose (R10046)
  Nicotinate D-ribonucleotide + Phenol <=> Nicotinate + Phenyl 5-phospho-alpha-D-ribofuranoside + H+ (R10608)
  NAD+ <=> Cyclic ADP-ribose + Nicotinamide + H+ (R10629)
  NADP+ <=> 2'-Phospho-cyclic ADP-ribose + Nicotinamide + H+ (R10631)
  2'-Phospho-cyclic ADP-ribose + Nicotinate + H+ <=> Nicotinic acid adenine dinucleotide phosphate (R10632)
  NAD+ + Histone N6-acetyl-L-lysine + H2O <=> Nicotinamide + Histone-L-lysine + O-Acetyl-ADP-ribose + H+ (R10633)
  NAD+ + Protein N6-acetyl-L-lysine + H2O <=> Nicotinamide + Protein lysine + O-Acetyl-ADP-ribose + H+ (R10634)
  NAD+ + Glycine + [Protein]-L-cysteine <=> ADP-5-ethyl-4-methylthiazole-2-carboxylate + Nicotinamide + [Protein]-dehydroalanine + 3 H2O (R10685)
  NAD+ + Glycine + Hydrogen sulfide <=> Nicotinamide + ADP-5-ethyl-4-methylthiazole-2-carboxylate + 3 H2O (R12026)

## Pathways
  Nicotinate and nicotinamide metabolism (rn00760)
  Metabolic pathways (rn01100)
  Biosynthesis of cofactors (rn01240)

## Orthologs
  glucuronosyltransferase [EC:2.4.1.17] (K00699)
  nicotinate phosphoribosyltransferase [EC:6.3.4.21] (K00763)
  nicotinate-nucleotide--dimethylbenzimidazole phosphoribosyltransferase [EC:2.4.2.21] (K00768)
  uridine nucleosidase [EC:3.2.2.3] (K01240)
  ADP-ribosyl cyclase 1 [EC:3.2.2.6 2.4.99.20] (K01242)
  cysteine-dependent adenosine diphosphate thiazole synthase [EC:2.4.2.60] (K03146)
  nicotinamide phosphoribosyltransferase [EC:2.4.2.12] (K03462)
  purine-nucleoside phosphorylase [EC:2.4.2.1] (K03783)
  purine-nucleoside phosphorylase [EC:2.4.2.1] (K03784)
  NAD-dependent protein deacetylase SIR2 [EC:2.3.1.286] (K11121)
  NAD-dependent protein deacetylase sirtuin 1 [EC:2.3.1.286] (K11411)
  NAD-dependent protein deacetylase sirtuin 2 [EC:2.3.1.286] (K11412)
  NAD-dependent protein deacetylase sirtuin 3 [EC:2.3.1.286] (K11413)
  NAD-dependent protein deacetylase/lipoamidase sirtuin 4 [EC:2.3.1.286 2.3.1.313] (K11414)
  NAD-dependent protein deacetylase sirtuin 5 [EC:2.3.1.286] (K11415)
  NAD-dependent protein deacetylase sirtuin 6 [EC:2.3.1.286] (K11416)
  NAD-dependent protein deacetylase sirtuin 7 [EC:2.3.1.286] (K11417)
  NAD-dependent protein deacetylase/lipoamidase [EC:2.3.1.286 2.3.1.313] (K12410)
  ADP-ribosyl cyclase 2 [EC:3.2.2.6 2.4.99.20] (K18152)
  NAD+ glycohydrolase [EC:3.2.2.5] (K18153)
  ADP-ribosyltransferase 2 / NAD+ glycohydrolase [EC:2.4.2.31 3.2.2.5] (K19980)
  sulfide-dependent adenosine diphosphate thiazole synthase [EC:2.4.2.59] (K22699)
  NAD(+) hydrolase SARM1 [EC:3.2.2.6] (K27536)
  NAD(P)(+) glycohydrolase toxin Tse6 [EC:3.2.2.5] (K28299)
